# Rho GTPase-activating protein 20
KEGG ortholog K20641
Symbol: ARHGAP20

## Functional classification
* KEGG Orthology (KO) > Brite Hierarchies > Protein families: genetic information processing > Membrane trafficking
* Membrane trafficking > Others > Rho GTPase associated proteins > Rho GTPase-activating proteins

## Genes in model organisms
* Homo sapiens (human): ARHGAP20
* Mus musculus (house mouse): Arhgap20
* Drosophila melanogaster (fruit fly): RhoGAP71E
* Caenorhabditis elegans (nematode): rga-9, rga-2
* Rattus norvegicus (rat): Arhgap20
* Danio rerio (zebrafish): arhgap20b, arhgap20

## Cross-references
* GO: 0005096

## References
* Kalla C et al. Translocation t(X;11)(q13;q23) in B-cell chronic lymphocytic leukemia disrupts two novel genes. Genes Chromosomes Cancer 42:128-43 (2005) PMID:15543602
